NMNAT1 (nicotinamide nucleotide adenylyltransferase 1)
Signalling relations curated in SPIKE. Organism: Homo sapiens.

Interacts with: KPNA6 (IP) [PMID 16713569]; OAT (IP) [PMID 16713569]; KPNA5 (IP) [PMID 16713569]; C1QBP (IP) [PMID 16713569]